Organism: Homo sapiens
Source: HGNC, mainclass

Members (20):
1. GSTA1, GSTA2, GSTA3, GSTA4, GSTA5, GSTK1, GSTM1, GSTM2, GSTM3, GSTM4, GSTM5, GSTO1, GSTO2, GSTP1, GSTT1, GSTT2, GSTT2B, GSTT4, GSTZ1, HPGDS

Category: Soluble glutathione S-transferases